Recent advances in the chemo-biological characterization of decalin natural products and unraveling of the workings of Diels–Alderases
Recent advances in the chemo-biological characterization of decalin natural products and unraveling of the workings of Diels–Alderases. Kenji Watanabe, et al. Fungal Biol Biotechnol. 2022;9:9. PMC9055775, F2

The proposed biosynthetic pathway of solanapyrones, including the oxidation and the cycloaddition steps that are considered to be catalyzed by Sol5 and the four products resulting from the pathway
